An enzyme

## Reaction
2 ATP + Ni-sirohydrochlorin + 2 L-glutamine + 2 H2O = 2 ADP + 2 phosphate + Ni-sirohydrochlorin a,c-diamide + 2 L-glutamate

## Reactions in KEGG
Nickel-sirohydrochlorin + 2 ATP + 2 L-Glutamine + 2 H2O <=> Nickel-sirohydrochlorin a,c-diamide + 2 ADP + 2 L-Glutamate + 2 Orthophosphate (R11627)

## Substrates
ATP; Ni-sirohydrochlorin; L-glutamine; H2O

## Products
ADP; phosphate; Ni-sirohydrochlorin a,c-diamide; L-glutamate

## Pathways
Porphyrin metabolism (map00860)
Metabolic pathways (map01100)
Biosynthesis of secondary metabolites (map01110)
Microbial metabolism in diverse environments (map01120)

Name of this enzyme: Ni-sirohydrochlorin a,c-diamide synthase
EC 6.3.5.12
Class: Ligases > Forming carbon-nitrogen bonds > Carbon-nitrogen ligases with glutamine as amido-N-donor
Systematic name: Ni-sirohydrochlorin:L-glutamine amido-ligase (ADP-forming)
Also called: cfbB (gene name)

## Comment
The enzyme, studied from the methanogenic archaeon Methanosarcina acetivorans, participates in the biosynthesis of the nickel-containing tetrapyrrole cofactor coenzyme F430, which is required by EC 2.8.4.1, coenzyme-B sulfoethylthiotransferase.

## Orthologs
Ni-sirohydrochlorin a,c-diamide synthase (cfbB, K22012)

## History
EC 6.3.5.12 created 2017

## References
Zheng K et al. The biosynthetic pathway of coenzyme F430 in methanogenic and methanotrophic archaea. Science 354:339-342 (2016) PMID:27846569
